# MAP kinase kinase MKK1/SSP32 (MKK1, UniProt P32490)

Organism: Saccharomyces cerevisiae S288C
EC: 2.7.12.2

## Function
MAPKK involved in the protein kinase C signaling pathway; involved in control of cell integrity; upon activation by Bck1p phosphorylates downstream target, Slt2p; functionally redundant with Mkk2p; MKK1 has a paralog, MKK2, that arose from the whole genome duplication. - Yeast Genome

## Regulation
Protein SPA2 activates (+) MAP kinase kinase MKK1/SSP32
MAP kinase kinase MKK1/SSP32 activates (+) Phosphorylated mitogen-activated protein kinase SLT2/MPK1
MAP kinase kinase MKK1/SSP32 activates (+) Phosphorylated protein MLP1